# 17beta-(1H-Imidazol-4-yl)androst-5-en-3beta-ol
KEGG compound C14998

Properties
  Formula: C22H32N2O
  Exact mass: 340.2515
  Mol weight: 340.5023

Cross-references
  CAS: 6626-60-4
  PubChem: 17395995
  ChEBI: 79521
  NIKKAJI: J790.303K
